A KEGG ortholog group

Reactions catalysed
* UTP + D-Glucose 1-phosphate <=> Diphosphate + UDP-glucose (R00289)

Pathways
* O-Antigen nucleotide sugar biosynthesis (map00541)
* Glycerolipid metabolism (map00561)
* Sulfoquinovose metabolism (map00566)
* Metabolic pathways (map01100)

Modules
* Sulfoquinovosyldiacylglycerol (SQDG) biosynthesis, glucose-1P => SQDG (M01048)

Functional classification
* Enzymes > 2. Transferases > 2.7  Transferring phosphorus-containing groups > 2.7.7  Nucleotidyltransferases > 2.7.7.9  this ortholog

This ortholog is UTP---glucose-1-phosphate uridylyltransferase.
KEGG ortholog K22920
Symbol: UGP3
EC: 2.7.7.9

Genes in model organisms
* Arabidopsis thaliana (thale cress): UGP3
* Oryza sativa japonica (Japanese rice): 4339063

Cross-references
* GO: 0003983

References
* Okazaki Y et al. A chloroplastic UDP-glucose pyrophosphorylase from Arabidopsis is the committed enzyme for the first step of sulfolipid biosynthesis. Plant Cell 21:892-909 (2009) doi:10.1105/tpc.108.063925
